Organism: Homo sapiens

Receptors in cell-cell communication lists:
1. NOTCH1 (Neurogenic locus notch homolog protein 1): listed by Baccin 2019 (via LIANA), CellCall (via LIANA), CellChatDB (via LIANA), CellChatDB v2, CellPhoneDB (via LIANA), CellPhoneDB v5, CellTalkDB, Cellinker (via LIANA), ConnectomeDB2025, EMBRACE (via LIANA), ICELLNET (via LIANA), ICELLNET v2, Kirouac 2010 (via LIANA), LIANA consensus, LRdb, NicheNet v1, NicheNet v2, OmniPath ligrecextra, Pavlicev 2017, Qiao 2014, Ramilowski 2015, Raredon 2019, connectomeDB2020, iTALK; NOTCH signalling; cell-cell contact; Signaling by Notch; ligand-receptor; Notch pathway; plasma membrane ligand; inferred from the human pair; literature supported; stimulation; NOTCH; PMID 22353464, 22503540, 21352254, 16921404, 11006133, 32820046, 21071413, 9315665, 16713569, 18988627, 10958687, 23331499
2. NOTCH3 (Neurogenic locus notch homolog protein 3): listed by Baccin 2019 (via LIANA), CellCall (via LIANA), CellChatDB (via LIANA), CellChatDB v2, CellPhoneDB (via LIANA), CellPhoneDB v5, CellTalkDB, Cellinker (via LIANA), ConnectomeDB2025, EMBRACE (via LIANA), ICELLNET (via LIANA), ICELLNET v2, LIANA consensus, LRdb, NicheNet v1, NicheNet v2, OmniPath ligrecextra, Pavlicev 2017, Qiao 2014, Ramilowski 2015, Raredon 2019, connectomeDB2020, iTALK; NOTCH signalling; cell-cell contact; Signaling by Notch; ligand-receptor; Notch pathway; plasma membrane ligand; literature supported; stimulation; NOTCH; PMID 22353464, 16921404, 11006133, 18182388, 21071413, 16713569, 18988627, 10958687, 23331499
3. NOTCH2 (Neurogenic locus notch homolog protein 2): listed by Baccin 2019 (via LIANA), CellCall (via LIANA), CellChatDB (via LIANA), CellChatDB v2, CellPhoneDB (via LIANA), CellPhoneDB v5, CellTalkDB, Cellinker (via LIANA), ConnectomeDB2025, ICELLNET (via LIANA), ICELLNET v2, LIANA consensus, LRdb, NicheNet v1, NicheNet v2, OmniPath ligrecextra, Pavlicev 2017, Qiao 2014, Ramilowski 2015, connectomeDB2020, iTALK; NOTCH signalling; cell-cell contact; Signaling by Notch; ligand-receptor; Notch pathway; plasma membrane ligand; inferred from the human pair; literature supported; stimulation; PMID 22353464, 16921404, 10958687, 32820046, 21071413, 16713569, 18988627, 23331499
4. NOTCH4 (Neurogenic locus notch homolog protein 4): listed by CellCall (via LIANA), CellChatDB (via LIANA), CellChatDB v2, CellPhoneDB (via LIANA), CellPhoneDB v5, CellTalkDB, Cellinker (via LIANA), EMBRACE (via LIANA), ICELLNET v2, LIANA consensus, LRdb, NicheNet v1, NicheNet v2, OmniPath ligrecextra, Pavlicev 2017, Ramilowski 2015, connectomeDB2020, iTALK; NOTCH signalling; cell-cell contact; Signaling by Notch; ligand-receptor; Notch pathway; plasma membrane ligand; putative; stimulation; PMID 22353464, 16921404, 29910816
5. VASN (Vasorin): listed by CellPhoneDB v5, ICELLNET v2; ligand-receptor; PMID 35922511
6. CD99 (CD99 antigen): listed by NicheNet v1; predicted
7. DLG1 (MAGUK scaffold protein DLG1): listed by NicheNet v1; predicted
8. DSC2 (Desmocollin-2): listed by NicheNet v1; predicted
9. DSG2 (Desmoglein-2): listed by NicheNet v1; predicted
10. EPHA2 (Ephrin type-A receptor 2): listed by NicheNet v1; predicted
11. EPHA7 (Ephrin type-A receptor 7): listed by NicheNet v1; predicted
12. EPHB4 (Ephrin type-B receptor 4): listed by NicheNet v1; predicted
13. FZD5 (Frizzled-5): listed by NicheNet v1; predicted
14. FZD6 (Frizzled-6): listed by NicheNet v1; predicted
15. INSR (Insulin receptor): listed by NicheNet v1; predicted
16. LRP2 (Low-density lipoprotein receptor-related protein 2): listed by NicheNet v1; predicted
17. LRP6 (Low-density lipoprotein receptor-related protein 6): listed by NicheNet v1; predicted
18. LRP8 (Low-density lipoprotein receptor-related protein 8): listed by NicheNet v1; predicted
19. LSR (Lipolysis-stimulated lipoprotein receptor): listed by NicheNet v1; predicted
20. NCSTN (Nicastrin): listed by NicheNet v1; predicted
21. PCDH7 (Protocadherin-7): listed by NicheNet v1; predicted
22. PTK7 (Inactive tyrosine-protein kinase 7): listed by NicheNet v1; predicted
23. ROR1 (Inactive tyrosine-protein kinase transmembrane receptor ROR1): listed by NicheNet v1; predicted
24. ROR2 (Tyrosine-protein kinase transmembrane receptor ROR2): listed by NicheNet v1; predicted
25. SEC63 (Translocation protein SEC63 homolog): listed by NicheNet v1; predicted
26. UNC5B (Netrin receptor UNC5B): listed by NicheNet v1; predicted
27. UNC5C (Netrin receptor UNC5C): listed by NicheNet v1; predicted

Ligand: JAG2
Protein name: Protein jagged-2